Organism: Homo sapiens

Regulation collected from pathway and interaction resources:
1. MYC (Myc proto-oncogene protein) induces transcription of [this gene product] [TransmiR; PMID 21059911]
2. TWIST1 (Twist-related protein 1) induces transcription of [this gene product] [TransmiR; PMID 26196741]

Target: hsa-miR-371b-3p
Identifier: MIMAT0019893